Organism: Arabidopsis thaliana
Source: AraCyc 15.0

Reaction steps:
1. H+ + phosphocholine + CTP => CDP-choline + diphosphate (EC 2.7.7.15)
   enzyme: choline-phosphate cytidylyltransferase, encoded by AT4G15130.1, AT2G32260.1; evidence: experimental, PMID 19667100
2. a 1,2-diacyl-sn-glycerol + CDP-choline <=> a phosphatidylcholine + CMP + H+ (EC 2.7.8.2)
   enzyme: CDP-choline:1,2-diacylglycerol cholinephosphotransferase, encoded by AT3G25585.2, AT1G13560.1; inhibited by CMP (allosteric), Ca2+; evidence: experimental. Note: Two cDNA's from Arabidopsis thaliana (AtAAPT1, AtAAPT2) have been isolated from an Arabidopsis cDNA library using the AAPT cDNA from soybean as a heterologous hybridization probe. Both cDNA's encode aminoalcoholphosphotransferases involved in the nucleotide pathway of the biosynthesis of phosphatidylethanolamine (PE) and phosphatidylcholine (PC) as demonstrated by gene expression in yeast mutants lacking those enzyme activities. It has been demonstrated that both AtAAPT1 and AtAAPT2 convert CDP-ethanolamine and CDP-choline into the corresponding phopsphatidylalcohols although with slight differences regarding the substrate preference. AtAAPT2 showed a higher preference for CDP-choline over CDP-ethanolamine in comparison to AtAAPT1 and was also inhibited to a lesser degree by Ca2+ and Cytidine monophosphate (CMP) than AtAAPT1. Both enzymes (AtAAPT1, AtAAPT2) were able to catalyze the reverse reaction supporting the proposal that diacylglycerol, involved as substrate in both PC and triacylglycerol biosynthesis (diacylglycerol and triacylglycerol biosynthesis), is in equilibrium with PC and maintains this equilibrium via the reversibility of the cholinephosphotransferase reaction. AtAAPT1 and AtAAPT2 seem to represent the only aminoalcoholphosphotransferases in Arabidopsis as concluded from the Southern blotting patterns. Both polypetides contain seven membrane spanning regions as shown by their hydropathy files. This finding is in agreement with other AAPT's isolated so far and confirms their localization in membranes.
   enzyme: diacylglycerol cholinephosphotransferase, encoded by AT3G25585.1; evidence: computational
3. a phosphatidylcholine + H2O => a 1,2-diacyl-sn-glycerol 3-phosphate + choline + H+ (EC 3.1.4.4)
   enzyme: phospholipase D, encoded by PLD beta (AT2G42010.1); activated by a 1-phosphatidyl-1D-myo-inositol 4,5-bisphosphate, Ca2+, an L-1-phosphatidylethanolamine; inhibited by a neomycin; evidence: experimental, PMID 11891260. Note: The optimum pH for PLD beta activity is 7.0. PLD beta also hydrolyzes phosphatidylethanoamine, phosphatidylglycerol, phosphatidylserine, and N-acylphosphatidylethanoamine. PLD beta activity requires the binding of PIP2 and phosphatidylethanoamine, and requires micromolar Ca2+.
   enzyme: phospholipase D, encoded by PLD delta (AT4G35790.1); activated by a 1-phosphatidyl-1D-myo-inositol 4,5-bisphosphate, Ca2+, oleate; located in membrane; evidence: experimental, PMID 11706190. Note: The optimum pH is 6.0 -7.0. The optimum Ca2+ concentration is 100 micromolar. The optimum oleate concentration is 0.5 mM. PIP2 (phosphatidylinositol 4,5-bisphosphate) stimulates PLDδ at 30 micromolar.
   enzyme: phosphatidylcholine cholineesterase, encoded by AT3G16785.4, AT2G42010.2; evidence: computational
   enzyme: phospholipase D, encoded by PLD alpha (AT3G15730.1); located in membrane; evidence: experimental, PMID 10198096, 11891260. Note: The optimum Ca2+ concentration for PLDα is 20-100 mM. The optimum pH is 5.5 -6.5. PLDα also hydrolyzes phosphotidylethanoamine (PE) and phosphotidylglycerol (PG). But its highest activity is on the substrate phosphotidylcholine (PC).
   enzyme: phospholipase D, encoded by AT3G05630.1, AT5G25370.1, AT4G00240.1, AT4G11830.2, AT1G52570.1, AT4G11840.1; evidence: computational
   enzyme: phospholipase D, encoded by PLD zeta (AT3G16785.1); activated by a 1-phosphatidyl-1D-myo-inositol 4,5-bisphosphate; evidence: experimental, PMID 11891260. Note: The optimum pH is 7.0. Among phospholipids, PLDζ only hydrolyzes phosphatidylcholine.
   enzyme: phospholipase D, encoded by PLD epsilon (AT1G55180.1); located in plasma membrane (sensu Viridiplantae); evidence: computational, experimental, PMID 19143999. Note: Similar to PLD alpha, PLD epsilon was active under a reaction condition with 50 mM Ca2+. At micromolar concentrations of Ca2+, PLD epsilon required oleic acid for activity. The highest activity of PLD epsilon was towards phosphatidylcholine, followed by phosphatidylethanolamine, and phosphatidylglycerol. The activity with phosphatidylserine was low.
   enzyme: phospholipase D, encoded by PLD gamma (AT4G11850.1); activated by a 1-phosphatidyl-1D-myo-inositol 4,5-bisphosphate, Ca2+, an L-1-phosphatidylethanolamine; inhibited by a neomycin; evidence: experimental, PMID 11891260. Note: The optimum pH for PLD gamma enzyme activity is 6.5 -7.5. The optimum Ca2+ concentration is 50 -100 micromolar. Like PLD beta, PLD gamma requires the binding of PIP2 (phosphatidylinositol 4,5-bisphosphate) and phosphatidylethanoamine for activity. Besides phosphatidylcholine, PLD gamma also hydrolyzes phosphatidylethanoamine, phosphatidylglycerol, phosphatidylserine, N-acylphosphatidylethanoamine.

Genes (16): CCT2, CCT1, AAPT2, AAPT1, PLDBETA1, PLDDELTA, PLDP1, PLDALPHA1, PLDP2, PLDEPSILON, PLDALPHA3, PLDGAMMA1, PLDBETA2, PLDGAMMA2, PLDALPHA2, PLDGAMMA3

Pathway name: choline biosynthesis III

Identifier: PWY-3561
Pathway class: Choline Biosynthesis
Linked pathways: phosphocholine -> choline biosynthesis I
Evidence: experimental
References: PMID 12215503, 11481443, 11461929, 14634155, 10799484, 12232019, 10806254, 8051126

Summary:
General information: Choline is a fundamental metabolite in plants because of its contribution to the synthesis of the membrane phospholipid phosphatidylcholine, which accounts for 40 to 60% of lipids in non-plastid plant membranes [PMID 12215503]. Choline is also a precursor for the formation of glycine betaine (glycine betaine biosynthesis III (plants)) in certain plants such as spinach, where this osmoprotectant is accumulated and confers also tolerance to salinity, drought, and other environmental stresses. In addition choline has been recognized as an essential nutrient for humans [PMID 11481443].

The choline biosynthetic pathway enables plants to decouple choline synthesis from lipid metabolism (Kennedy pathway - diacylglycerol and triacylglycerol biosynthesis) and provides them with the metabolic flexibility to adapt to environmental conditions where large and variable amounts of choline are beneficial for survival [PMID 11461929].

Pathway information: The first step in choline biosynthesis is the direct decarboxylation of serine to ethanolamine [PMID 11461929], which is catalyzed by a serine decarboxylase unique to plants [PMID 14634155]. Ethanolamine is widely recognized as the entrance compound to choline biosynthesis. 

The pathway variant displayed (nucleotide pathway) represents the biosynthetic route as found in diverse plant families. The synthesis of choline from ethanolamine may take place at three parallel pathways, where three consecutive N-methylation steps are carried out either on free-bases, phospho-bases [PMID 10799484], phosphatidyl-bases [PMID 11481443] or a mixture of the latter. 

The synthesis of intermediates on both the phospho-base and phosphatidyl-base level includes the nucleotide pathway via CDP-phosphoaminoalcohol and the methylation pathway. However, it has been pointed out that the synthesis of phosphatidylethanolamine and phosphatidylcholine is characterized by a high degree of interaction and furcation on the various levels of arising intermediates. Consequently, it has been assumed that the reactions embedded in the nucleotide and methylation pathways may be two characteristics of one overall phosphoaminoalcohol pathway for the formation of phosphatidylcholine in plants.

The release of choline from the different pathway levels is also species-specific. Phosphocholine can either be directly dephosphorylated to release choline as observed in spinach [PMID 12232019] or incorporated into phosphatidylcholine with the subsequent release of choline, as in tobacco [PMID 10806254]. The latter reaction has been shown to be specifically catalyzed by phospholipase D (phospholipases) in castor bean [PMID 8051126]. Although a well-defined physiological role of phospholipase D (PLD) still await further research, progress has been made to assign some members of the heterogeneous family of PLD's to distinct cellular functions. The remaining enzymes involved in this pathway, phosphoaminoalcohol cytidylyltransferase and CDP-aminoalcohol phosphotransferase, cover a broader spectrum of substrates. This may be beneficial to process the heterogeneous mixture of possible substrates but it also indicates that the pathway flux is probably controlled more upstream.
